Organism: Bifidobacterium angulatum DSM 20098
Source: RegPrecise 3
Regulator type: RNA regulatory element
Size: 2 genes in 1 operons
Method: comparative genomics reconstruction; positions are relative to the first gene's start codon

Regulated operons:
Operon ribU-ecfAAT
  Element: CCGTAAGTTTCAGGG... at -177 (score 83.4)
  ribU (BIFANG_00999): Substrate-specific component RibU of riboflavin ECF transporter
  ecfAAT (BIFANG_00998): Duplicated ATPase component of energizing module of riboflavin ECF transporter / Transmembrane component of energizing module of riboflavin ECF transporter / Transmembrane component of energizing module of riboflavin ECF transporter

Regulon: FMN regulon
Biological process: Riboflavin biosynthesis
Effector: Flavin mononucleotide
Regulator family: RF00050
Regulog: FMN - Bifidobacteriaceae
